# Gramicidin (JAN/USP/INN)
KEGG drug D04369

## Properties
- Source: Brevibacillus brevis

## Efficacy
- Antibacterial

## Classification
- Anatomical Therapeutic Chemical (ATC) classification > R RESPIRATORY SYSTEM > R02 THROAT PREPARATIONS > R02A THROAT PREPARATIONS > R02AB Antibiotics > R02AB30 Gramicidin
- Antimicrobials > Antibacterials > Cell membrane function inhibitor > Peptide

## Comment
- ATC code: R02AB30
- Chemical structure group: DG01043
- Product (mixture): D12135<US>

## Cross-references
- CAS: 1405-97-6
- PubChem: 47206269
